A biochemical reaction

[Equation]
L-Allothreonine + NADP+ <=> L-2-Amino-3-oxobutanoic acid + NADPH + H+

[Compounds]
NADPH (C00005, C21H30N7O17P3)
NADP+ (C00006, C21H29N7O17P3)
H+ (C00080, H)
L-2-Amino-3-oxobutanoic acid (C03508, C4H7NO3)
L-Allothreonine (C05519, C4H9NO3)

[Substrate-product pairs]
NADPH / NADP+ (RC00001)
L-2-Amino-3-oxobutanoic acid / L-Allothreonine (RC00525)

[Pathways]
Glycine, serine and threonine metabolism (map00260)
Metabolic pathways (map01100)

The reaction described above: L-allo-threonine:NADP+ 3-oxidoreductase
KEGG reaction R10851

[Enzymes]
3-hydroxy acid dehydrogenase (EC 1.1.1.381)

[Orthologs]
3-hydroxy acid dehydrogenase / malonic semialdehyde reductase (ydfG, K16066): budding yeast ORA1; E. coli ydfG

[Comment]
the first step of two-step reaction (see R10852, R10851+R03758)

[Cross-references]
RHEA: 30058
